Pathway figure: TTYH3 Modulates Bladder Cancer Proliferation and Metastasis via FGFR1/H-Ras/A-Raf/MEK/ERK Pathway
Paper: TTYH3 Modulates Bladder Cancer Proliferation and Metastasis via FGFR1/H-Ras/A-Raf/MEK/ERK Pathway. Polash Kumar Biswas, et al. Int J Mol Sci. 2022 Sep;23(18):10496. PMC9501546, F5
Possible Homo sapiens genes, matched automatically to the figure's text: FGFR1, TTYH3, HRAS

Caption: Schematic diagram of the proposed role of TTYH3 in bladder cancer. TTYH3 knockdown regulates cell proliferation, migration, and invasion by inhibiting FGFR1 and MAPK signaling.
